Mevalonate kinase (MVK, UniProt Q03426)

Organism: Homo sapiens
EC: 2.7.1.36

Function:
May be a regulatory site in cholesterol biosynthetic pathway.

Reactions catalysed:
Mevalonic acid + Adenosine triphosphate => Mevalonic acid-5P + Adenosine diphosphate
L-Aspartic acid => β-Alanine + Carbon dioxide
Mevalonic acid + Adenosine triphosphate => Mevalonic acid-5P + Adenosine diphosphate + Hydrogen Ion